Medroxyprogesterone Acetate
Macaca fascicularis, Comparative Toxicogenomics Database, MeSH D017258

Interactions in context:
- [Estrogens, Conjugated (USP) co-treated with Medroxyprogesterone Acetate] results in decreased expression of CASP3 protein (PMID 16021059)
- [Estrogens, Conjugated (USP) co-treated with Medroxyprogesterone Acetate] results in increased expression of PGR protein (PMID 21411722)
- [Estrogens, Conjugated (USP) co-treated with Medroxyprogesterone Acetate] results in decreased expression of TP53 protein (PMID 16021059)
